Caption: Schematic overview of the effect and mechanism of caffeine on inhibiting metastasis-related behaviors in human lung cancer cells.
Paper: Caffeine Induces G0/G1 Cell Cycle Arrest and Inhibits Migration through Integrin αv, β3, and FAK/Akt/c-Myc Signaling Pathway. Pichitchai Meisaprow, et al. Molecules. 2021 Dec;26(24):7659. PMC8706725, F7
Pathway figure: Caffeine Induces G0/G1 Cell Cycle Arrest and Inhibits Migration through Integrin Av, B3, and FAK/Akt/c-Myc Signaling Pathway
